One subsystem of OptFlux repository model iLB1027, a genome-scale metabolic model of an organism that the file does not name: 1 reaction and 1 gene.
The model file names no subsystems; reactions are grouped by the subsystem or pathway that their identifiers have in BiGG, VMH, KEGG or MetaCyc, so a group may be only a fragment of its pathway.

1. Glutaryl-CoA dehydrogenase
   Glutaryl-CoA + FAD, oxidized + H+ -> FADH2, reduced + CO2 + (2E)-butenoyl-CoA (Crotonyl-CoA)  (mitochondrion)
   Genes: G_305530

Subsystem: Lysine degradation